Organism: Bacillus subtilis 168
Source: SubtiWiki functional category

Genes and their functions:
- bsdA (BSU_03620): regulation of resistance to salicylic acid
   product: transcriptional activator (LysR family)
   reaction: transcriptional activation of the bsdB-bsdC-bsdD operon in response to salicylic acid
- bsdB (BSU_03630): resistance to salicylic acid
   product: phenolic acid decarboxylase
   reaction: conversion of vanillic acid to guaiacol [PMID 26658822]; dimethylallyl phosphate + FMNH2 => phosphate + prenyl-FMNH2 (according to UniProt)
- bsdC (BSU_03640): resistance to salicylic acid
   product: phenolic acid decarboxylase
   reaction: conversion of vanillic acid to guaiacol [PMID 26658822]; 4-hydroxybenzoate + H+ => CO2 + phenol (according to UniProt); 4-hydroxy-3-methoxybenzoate + H+ => CO2 + guaiacol (according to UniProt)
- bsdD (BSU_03651): resistance to salicylic acid
   product: phenolic acid decarboxylase
   reaction: conversion of vanillic acid to guaiacol [PMID 26658822]
- fluC (BSU_09600): export of flouride
   product: flouride channel
   localization: cell membrane (according to UniProt)
- hmp (BSU_13040): resistance to NO
   product: flavohemoglobin
   reaction: NADPH + 2 nitric oxide + 2 O2 => H+ + NADP+ + 2 nitrate (according to UniProt); NADH + 2 nitric oxide + 2 O2 => H+ + NAD+ + 2 nitrate (according to UniProt)
   cofactors: FAD (according to UniProt)
- nsrR (BSU_09380): repression of resD-resE-dependent genes in the absence of nitric oxide (NO)
   product: transcriptional repressor
   cofactors: Fe-S cluster, required for DNA-binding [PMID 21091510]
   effectors: nitric oxide (NO) acts as molecular inducer and results in NsrR release from its DNA targets [PMID 19006327]; [4Fe-4S]-NsrR binds around the -35 element of the nasD promoter with much higher affinity than apo-NsrR and binding of [4Fe-4S]-NsrR, but not apo-protein, is sensitive to NO [PMID 21091510]
- oxdD (BSU_18670): protection of the spore
   product: oxalate decarboxylase
   EC: 4.1.1.2
   reaction: H+ + oxalate => CO2 + formate (according to UniProt)
   localization: inner spore coat, localization depends on safA [PMID 22171814]
- padC (BSU_34400): resistance to salicylic acid
   product: phenolic acid decarboxylase
   reaction: conversion of ferulic acid to 4-vinylguaiacol [PMID 26658822]; H+ + trans-4-coumarate => 4-hydroxystyrene + CO2 (according to UniProt); H+ + trans-cinnamate => CO2 + styrene (according to UniProt); H+ + trans-ferulate => 2-methoxy-4-vinylphenol + CO2 (according to UniProt)
- padR (BSU_08340): regulation of the phenolic acid stress response
   product: transcriptional repressor
   effectors: phenolic acid acts as molecular inducer and releases PadR from the yveF-yveG-padC promoter [PMID 18326577]
   localization: cytoplasm (according to Swiss-Prot)
- qdoI (BSU_39980): resistance to plant product quercetin
   product: Fe-containing quercetin 2,3-dioxygenase
   reaction: oxidation of the flavonol quercetin with dioxygen, cleaving the central heterocyclic ring and releasing CO; O2 + quercetin => 2-(3,4-dihydroxybenzoyloxy)-4,6-dihydroxybenzoate + CO (according to UniProt)
   cofactors: Mn(II) (preferred), but also active with Fe(II) snd Co(II) [PMID 22084064]
- qdoR (BSU_39990): control of quercetin utilization
   product: transcriptional regulator
   effectors: flavonoids such as quercetin act as molecular inducers and result in release from DNA targets [PMID 17483215, 21737930]
- spxH (BSU_11550): stimulation of spx degradation
   product: adaptor protein
   reaction: adaptor protein for clpX-clpP-catalyzed spx degradation [PMID 19074380]
   cofactors: contains Zn atoms (coordinated by the N-terminal His-rich region) [PMID 19074380]
   effectors: spxH aggregates under stress conditions, resulting in the inability to bind to spx, and therefore in stabilization of spx [PMID 37330636, 25353645]; Zn atom is released upon treatment with strong oxidants [PMID 19074380]; interaction with yirB inhibits the formation of a complex with spx [PMID 21378193]
   localization: cytosolic protein; aggregates localize at nucleoid-free regions of the cell [PMID 37330636]; associated with injected phage DNA through its DNA-binding domain [PMID 40644298]
- ybfK (BSU_02260): degradation of isoprenoid-containing lipids such as pyrethroids
   product: carboxylesterase NP
   EC: 3.1.1.1
   reaction: carboxylic ester + H2O => carboxylate + alcohol + H+ (according to UniProt)
   localization: cytoplasm (according to Swiss-Prot)
- yclD (BSU_03652): resistance to salicylic acid
   product: putative phenolic acid decarboxylase subunit
   cofactors: FMN or FAD [PMID 21635694]
- yetL (BSU_07220): regulation of yetM expression
   product: transcription repressor (MarR family)
   effectors: inducers: flavonoids of kaempferol, apigenin, and luteolin [PMID 19329649]
- yetM (BSU_07230): unknown
   product: FAD-dependent monooxygenase
   cofactors: FAD (according to UniProt) [PMID 21635694]
- yhdV (BSU_09610): export of flouride
   product: flouride channel
   localization: cell membrane (according to UniProt)
- yhfK (BSU_10260): detoxification of α,β-unsaturated aldehydes
   product: ene reductase
   reaction: trans-cinnamaldehyde NAD(P)H => 3-phenylpropanal + NAD(P)+ by reducing the C=C double bond of the α,β-unsaturated aldehyde moiety [PMID 37036358]
   modification: phosphorylated on ser/ thr/ tyr [PMID 16493705]
- yugJ (BSU_31370): detoxification of furan aldehydes
   product: furan aldehyde reductase
   cofactors: NADP [PMID 35163804]; Ni2+ [PMID 35163804]

The category is: Resistance against other toxic compounds (nitric oxide, phenolic acids, flavonoids, oxalate)

Parent categories: Lifestyles > Coping with stress
